Digitoxin
Homo sapiens, Comparative Toxicogenomics Database, MeSH D004074

Digitoxin results in decreased expression of protein:
- BIRC5, CASP3, CCNB1, CDK1, CDKN1A, CDKN1B, CHEK1, CHEK2, TP53 (PMID 22037315)
- CCND1 (PMID 34717917)

Digitoxin analog results in decreased expression of protein:
- BIRC5, CASP3, CCNB1, CDK1, CDKN1A, CDKN1B, CHEK1, CHEK2, TP53 (PMID 22037315)

Digitoxin results in increased expression of protein:
- PIAS3, PTEN, PTPN6 (PMID 34717917)
- CYCS (PMID 22037315)

Digitoxin results in decreased phosphorylation of protein:
- EIF4EBP1, RPS6KB1 (PMID 34717917)
- NFKBIA (PMID 15136726)

Digitoxin analog results in increased cleavage of protein:
- CASP8, CASP9 (PMID 22037315)

Digitoxin results in increased cleavage of protein:
- CASP8, CASP9 (PMID 22037315)

Digitoxin results in decreased secretion of protein:
- CXCL8 (PMID 15136726)

Digitoxin analog results in increased expression of protein:
- CYCS (PMID 22037315)

Digitoxin results in increased activity of protein:
- NOS3 (PMID 19446813)

Interactions in context:
- ABCB1 protein results in increased transport of Digitoxin (PMID 26708294)
- Digitoxin inhibits the reaction [ABCB1 protein results in increased transport of quinidinium] (PMID 23104431)
- Digitoxin binds to and results in decreased activity of AR protein (PMID 25752796)
- Digitoxin affects the reaction [HIF1A protein affects the cleavage of CASP3 protein] (PMID 34717917)
- Digitoxin affects the reaction [STAT3 protein affects the cleavage of CASP3 protein] (PMID 34717917)
- HIF1A protein affects the reaction [Digitoxin affects the reaction [STAT3 protein affects the cleavage of CASP3 protein]] (PMID 34717917)
- STAT3 protein affects the reaction [Digitoxin affects the reaction [HIF1A protein affects the cleavage of CASP3 protein]] (PMID 34717917)
- Digitoxin affects the reaction [HIF1A protein affects the cleavage of CASP8 protein] (PMID 34717917)
- Digitoxin affects the reaction [STAT3 protein affects the cleavage of CASP8 protein] (PMID 34717917)
- HIF1A protein affects the reaction [Digitoxin affects the reaction [STAT3 protein affects the cleavage of CASP8 protein]] (PMID 34717917)
- STAT3 protein affects the reaction [Digitoxin affects the reaction [HIF1A protein affects the cleavage of CASP8 protein]] (PMID 34717917)
- 2-(4-morpholinyl)-8-phenyl-4H-1-benzopyran-4-one inhibits the reaction [Digitoxin inhibits the reaction [IL1B protein results in increased expression of CCL2 protein]] (PMID 19446813)
- Digitoxin inhibits the reaction [IL1B protein results in increased expression of CCL2 protein] (PMID 19446813)
- Digitoxin analog results in decreased expression of [CCNB1 protein binds to CDK1 protein] (PMID 22037315)
- Digitoxin results in decreased expression of [CCNB1 protein binds to CDK1 protein] (PMID 22037315)
- Digitoxin promotes the reaction [HIF1A protein affects the expression of CCND1 protein] (PMID 34717917)
- Digitoxin promotes the reaction [STAT3 protein affects the expression of CCND1 protein] (PMID 34717917)
- HIF1A protein affects the reaction [Digitoxin promotes the reaction [STAT3 protein affects the expression of CCND1 protein]] (PMID 34717917)
- STAT3 protein affects the reaction [Digitoxin promotes the reaction [HIF1A protein affects the expression of CCND1 protein]] (PMID 34717917)
- Digitoxin inhibits the reaction [Oxygen deficiency results in increased phosphorylation of EIF4EBP1 protein] (PMID 34717917)
- Digitoxin binds to and results in decreased activity of ESR1 protein (PMID 25752796)
- Digitoxin binds to and results in decreased activity of ESR2 protein (PMID 25752796)
- Digitoxin inhibits the reaction [Mitomycin results in increased expression of and affects the ubiquitination of FANCD2 protein] (PMID 24124520)
- Digitoxin inhibits the reaction [Mitomycin results in increased expression of and affects the ubiquitination of FANCI protein] (PMID 24124520)
- Digitoxin inhibits the reaction [benzyloxycarbonylleucyl-leucyl-leucine aldehyde promotes the reaction [Oxygen deficiency results in increased expression of HIF1A protein]] (PMID 34717917)
- Digitoxin inhibits the reaction [Oxygen deficiency results in increased expression of HIF1A protein] (PMID 34717917)
- 2-(4-morpholinyl)-8-phenyl-4H-1-benzopyran-4-one inhibits the reaction [Digitoxin inhibits the reaction [IL1B protein results in increased activity of NFKB1 protein]] (PMID 19446813)
- Digitoxin inhibits the reaction [IL1B protein results in increased activity of MAPK1 protein] (PMID 19446813)
- Digitoxin inhibits the reaction [IL1B protein results in increased activity of MAPK3 protein] (PMID 19446813)
- Digitoxin inhibits the reaction [IL1B protein results in increased activity of NFKB1 protein] (PMID 19446813)
- Digitoxin inhibits the reaction [IL1B protein results in increased expression of VCAM1 protein] (PMID 19446813)
- 2-(4-morpholinyl)-8-phenyl-4H-1-benzopyran-4-one inhibits the reaction [Digitoxin results in increased activity of NOS3 protein] (PMID 19446813)
- Calcium deficiency inhibits the reaction [Digitoxin results in increased activity of NOS3 protein] (PMID 19446813)
- Digitoxin binds to and results in decreased activity of PGR protein (PMID 25752796)
- [Digitoxin co-treated with Oxygen deficiency] results in decreased phosphorylation of RPS6KB1 protein (PMID 34717917)
- [Digitoxin co-treated with Oxygen deficiency] results in decreased expression of and results in decreased phosphorylation of STAT3 protein (PMID 34717917)
- Digitoxin results in decreased expression of and results in decreased phosphorylation of STAT3 protein (PMID 34717917)
- Digitoxin binds to and results in decreased activity of THRA protein (PMID 25752796)
- Digitoxin binds to and results in decreased activity of THRB protein (PMID 25752796)

Effects on cell and tissue processes:
- 2-(4-morpholinyl)-8-phenyl-4H-1-benzopyran-4-one inhibits the reaction [Digitoxin inhibits the reaction [TNF protein results in increased apoptotic process]], in Umbilical Cord, Veins, Endothelial Cells, Cells, Cultured (PMID 19446813)
- Digitoxin inhibits the reaction [TNF protein results in increased apoptotic process], in Umbilical Cord, Veins, Endothelial Cells, Cells, Cultured (PMID 19446813)
- Digitoxin results in increased apoptotic process, in Colon, Cell Line, Tumor (PMID 34717917)
- HIF1A protein affects the reaction [Digitoxin results in increased apoptotic process], in Colon, Cell Line, Tumor (PMID 34717917)
- HIF1A protein affects the reaction [STAT3 protein affects the reaction [Digitoxin results in increased apoptotic process]], in Colon, Cell Line, Tumor (PMID 34717917)
- STAT3 protein affects the reaction [Digitoxin results in increased apoptotic process], in Colon, Cell Line, Tumor (PMID 34717917)
- STAT3 protein affects the reaction [HIF1A protein affects the reaction [Digitoxin results in increased apoptotic process]], in Colon, Cell Line, Tumor (PMID 34717917)
- Digitoxin results in increased cell death, in Blood, Cell Line, Tumor (PMID 27099147)
- Digitoxin results in increased cell death, in K562 Cells (PMID 27099147)
- Digitoxin promotes the reaction [HIF1A protein affects cell population proliferation], in Colon, Cell Line, Tumor (PMID 34717917)
- Digitoxin promotes the reaction [STAT3 protein affects cell population proliferation], in Colon, Cell Line, Tumor (PMID 34717917)
- Digitoxin results in decreased cell population proliferation, in Colon, Cell Line, Tumor (PMID 34717917)
- HIF1A protein affects the reaction [Digitoxin promotes the reaction [STAT3 protein affects cell population proliferation]], in Colon, Cell Line, Tumor (PMID 34717917)
- STAT3 protein affects the reaction [Digitoxin promotes the reaction [HIF1A protein affects cell population proliferation]], in Colon, Cell Line, Tumor (PMID 34717917)
- Digitoxin results in decreased regulation of blood pressure, in Cardiovascular System (PMID 11525235, 9767368)
- Digitoxin results in decreased regulation of heart rate, in Heart (PMID 11525235, 9767368)
- [Diltiazem co-treated with Digitoxin] results in decreased regulation of heart rate, in Heart (PMID 1307536)
- Digitoxin promotes the reaction [HIF1A protein affects wound healing, spreading of cells], in Colon, Cell Line, Tumor (PMID 34717917)
- Digitoxin promotes the reaction [STAT3 protein affects wound healing, spreading of cells], in Colon, Cell Line, Tumor (PMID 34717917)
- Digitoxin results in decreased wound healing, spreading of cells, in Colon, Cell Line, Tumor (PMID 34717917)
- HIF1A protein affects the reaction [Digitoxin promotes the reaction [STAT3 protein affects wound healing, spreading of cells]], in Colon, Cell Line, Tumor (PMID 34717917)
- STAT3 protein affects the reaction [Digitoxin promotes the reaction [HIF1A protein affects wound healing, spreading of cells]], in Colon, Cell Line, Tumor (PMID 34717917)
